trans-2-heptadecenoyl-CoA (cpd40887) in ModelSEED biochemistry

formula C38H62N7O17P3S, charge -4; SMILES CCCCCCCCCCCCCC/C=C/C(=O)SCCNC(=O)CCNC(=O)[C@H](O)C(C)(C)COP(=O)([O-])OP(=O)([O-])OC[C@H]1O[C@@H](n2cnc3c(N)ncnc32)[C@H](O)[C@@H]1OP(=O)([O-])[O-]; InChIKey YDHQUKOTPYJJSE-WSFAOELFSA-J

Synonyms: (E)-2-heptadecenoyl-CoA(4-); (E)-2-heptadecenoyl-coenzyme A(4-); 3'-phosphonatoadenosine 5'-{3-[(3R)-4-({3-[(2-{[(2E)-heptadec-2-enoyl]sulfanyl}ethyl)amino]-3-oxopropyl}amino)-3-hydroxy-2,2-dimethyl-4-oxobutyl] diphosphate}; trans-2-heptadecenoyl-coenzyme A(4-)

ChEBI 77551

Formed in:
- H+ + heptadecanoyl-CoA + oxidized [electron-transfer flavoprotein] <=> Reduced electron-transferring flavoprotein + trans-2-heptadecenoyl-CoA (rxn52572)
Consumed in:
- FADH2 + trans-2-heptadecenoyl-CoA => FAD + heptadecanoyl-CoA (rxn51265)